Enzymes (part 22 of 31)
KEGG BRITE hierarchy ko01000

[3. Hydrolases]
      K14530 RPP40; ribonucleases P/MRP protein subunit RPP40 [EC:3.1.26.5]
      K14533 RPM2; ribonuclease P protein component, mitochondrial [EC:3.1.26.5]
      K18213 PRORP; proteinaceous RNase P [EC:3.1.26.5]
    3.1.26.6 ribonuclease IV
    3.1.26.7 ribonuclease P4
    3.1.26.8 ribonuclease M5
      K05985 rnmV; ribonuclease M5 [EC:3.1.26.8]
    3.1.26.9 ribonuclease [poly-(U)-specific]
    3.1.26.10 ribonuclease IX
    3.1.26.11 tRNase Z
      K00784 rnz; ribonuclease Z [EC:3.1.26.11]
    3.1.26.12 ribonuclease E
      K08300 rne; ribonuclease E [EC:3.1.26.12]
    3.1.26.13 retroviral ribonuclease H
      K24802 RT; HIV-1 reverse transcriptase / ribonuclease H [EC:2.7.7.49 2.7.7.7 3.1.26.13]
  3.1.27 Endoribonucleases producing 3'-phosphomonoesters
    3.1.27.7 ribonuclease F
    3.1.27.8 ribonuclease V
  3.1.30 Endoribonucleases that are active with either ribo- or deoxyribonucleic acids and produce 5'-phosphomonoesters
    3.1.30.1 Aspergillus nuclease S1
      K05986 NUCS; nuclease S1 [EC:3.1.30.1]
    3.1.30.2 Serratia marcescens nuclease
  3.1.31 Endoribonucleases that are active with either ribo- or deoxyribonucleic acids and produce 3'-phosphomonoesters
    3.1.31.1 micrococcal nuclease
      K01174 nuc; micrococcal nuclease [EC:3.1.31.1]
3.2 Glycosylases
  3.2.1 Glycosidases, i.e. enzymes that hydrolyse O- and S-glycosyl compounds
    3.2.1.1 alpha-amylase
      K01176 AMY, amyA, malS; alpha-amylase [EC:3.2.1.1]
      K05343 treS; maltose alpha-D-glucosyltransferase / alpha-amylase [EC:5.4.99.16 3.2.1.1]
      K07405 E3.2.1.1A; alpha-amylase [EC:3.2.1.1]
    3.2.1.2 beta-amylase
      K01177 E3.2.1.2; beta-amylase [EC:3.2.1.2]
    3.2.1.3 glucan 1,4-alpha-glucosidase
      K01178 SGA1; glucoamylase [EC:3.2.1.3]
      K12047 MGAM; maltase-glucoamylase [EC:3.2.1.20 3.2.1.3]
      K21574 susB; glucan 1,4-alpha-glucosidase [EC:3.2.1.3]
    3.2.1.4 cellulase
      K01179 E3.2.1.4; endoglucanase [EC:3.2.1.4]
      K19357 CELB; cellulase [EC:3.2.1.4]
      K20542 bcsZ; endoglucanase [EC:3.2.1.4]
    3.2.1.6 endo-1,3(4)-beta-glucanase
      K01180 E3.2.1.6; endo-1,3(4)-beta-glucanase [EC:3.2.1.6]
    3.2.1.7 inulinase
      K22245 INUA; inulinase [EC:3.2.1.7]
    3.2.1.8 endo-1,4-beta-xylanase
      K01181 Xyn, EIX; endo-1,4-beta-xylanase [EC:3.2.1.8]
    3.2.1.10 oligo-1,6-glucosidase
      K01182 IMA, malL; oligo-1,6-glucosidase [EC:3.2.1.10]
      K01203 SI; sucrase-isomaltase [EC:3.2.1.48 3.2.1.10]
    3.2.1.11 dextranase
      K05988 dexA; dextranase [EC:3.2.1.11]
    3.2.1.14 chitinase
      K01183 E3.2.1.14; chitinase [EC:3.2.1.14]
      K13381 chiA; bifunctional chitinase/lysozyme [EC:3.2.1.14 3.2.1.17]
      K20547 CHIB; basic endochitinase B [EC:3.2.1.14]
      K26440 CHIA; Alphabaculovirus/Betabaculovirus chitinase [EC:3.2.1.14]
    3.2.1.15 endo-polygalacturonase
      K01184 E3.2.1.15; polygalacturonase [EC:3.2.1.15]
    3.2.1.17 lysozyme
      K01185 E3.2.1.17; lysozyme [EC:3.2.1.17]
      K11331 nrsC; cation efflux system protein involved in nickel and cobalt tolerance [EC:3.2.1.17]
      K13381 chiA; bifunctional chitinase/lysozyme [EC:3.2.1.14 3.2.1.17]
      K13915 LYZ; lysozyme C [EC:3.2.1.17]
      K21509 gp36; Pseudomonas phage peptidoglycan hydrolase [EC:3.2.1.17]
      K25707 LYZL; lysozyme [EC:3.2.1.17]
      K26029 gp5; Straboviridae pre-baseplate central spike protein Gp5 [EC:3.2.1.17]
      K26031 E; Straboviridae endolysin [EC:3.2.1.17]
      K28878 LYG; lysozyme g [EC:3.2.1.17]
    3.2.1.18 exo-alpha-sialidase
      K01186 NEU1; sialidase-1 [EC:3.2.1.18]
      K12357 NEU2_3_4; sialidase-2/3/4 [EC:3.2.1.18]
      K19247 HN; Respirovirus hemagglutinin-neuraminidase [EC:3.2.1.18]
      K19392 NA; Influenza A/B virus neuraminidase [EC:3.2.1.18]
      K23550 nanH; sialidase [EC:3.2.1.18]
    3.2.1.20 alpha-glucosidase
      K01187 malZ; alpha-glucosidase [EC:3.2.1.20]
      K12047 MGAM; maltase-glucoamylase [EC:3.2.1.20 3.2.1.3]
      K12316 GAA; lysosomal alpha-glucosidase [EC:3.2.1.20]
      K12317 GANC; neutral alpha-glucosidase C [EC:3.2.1.20]
    3.2.1.21 beta-glucosidase
      K01188 E3.2.1.21; beta-glucosidase [EC:3.2.1.21]
      K05349 bglX; beta-glucosidase [EC:3.2.1.21]
      K05350 bglB; beta-glucosidase [EC:3.2.1.21]
    3.2.1.22 alpha-galactosidase
      K01189 GLA; alpha-galactosidase [EC:3.2.1.22]
      K07406 melA; alpha-galactosidase [EC:3.2.1.22]
      K07407 E3.2.1.22B, galA, rafA; alpha-galactosidase [EC:3.2.1.22]
    3.2.1.23 beta-galactosidase
      K01190 lacZ; beta-galactosidase [EC:3.2.1.23]
      K12111 ebgA; evolved beta-galactosidase subunit alpha [EC:3.2.1.23]
      K12308 bgaB, lacA; beta-galactosidase [EC:3.2.1.23]
      K12309 GLB1, ELNR1; beta-galactosidase [EC:3.2.1.23]
    3.2.1.24 alpha-mannosidase
      K01191 MAN2C1; alpha-mannosidase [EC:3.2.1.24]
      K12311 MAN2B1, LAMAN; lysosomal alpha-mannosidase [EC:3.2.1.24]
      K12312 MAN2B2; epididymis-specific alpha-mannosidase [EC:3.2.1.24]
    3.2.1.25 beta-mannosidase
      K01192 E3.2.1.25, MANBA, manB; beta-mannosidase [EC:3.2.1.25]
    3.2.1.26 beta-fructofuranosidase
      K01193 INV, sacA; beta-fructofuranosidase [EC:3.2.1.26]
      K28898 CINV; beta-fructofuranosidase [EC:3.2.1.26]
    3.2.1.28 alpha,alpha-trehalase
      K01194 TREH, treA, treF; alpha,alpha-trehalase [EC:3.2.1.28]
      K22934 E3.2.1.28; alpha,alpha-trehalase [EC:3.2.1.28]
      K28899 ATH1; alpha,alpha-trehalase [EC:3.2.1.28]
    3.2.1.31 beta-glucuronidase
      K01195 uidA, GUSB; beta-glucuronidase [EC:3.2.1.31]
      K14756 KL; klotho [EC:3.2.1.31]
    3.2.1.32 endo-1,3-beta-xylanase
      K20845 txyA; endo-1,3-beta-xylanase [EC:3.2.1.32]
    3.2.1.33 amylo-alpha-1,6-glucosidase
      K01196 AGL; glycogen debranching enzyme [EC:2.4.1.25 3.2.1.33]
    3.2.1.35 hyaluronoglucosaminidase
      K01197 hya; hyaluronoglucosaminidase [EC:3.2.1.35]
      K19031 CEMIP, KIAA1199; cell migration-inducing and hyaluronan-binding protein [EC:3.2.1.35]
      K22144 TEME2; cell surface hyaluronidase [EC:3.2.1.35]
    3.2.1.36 hyaluronoglucuronidase
      K28879 E3.2.1.36; hyaluronoglucuronidase [EC:3.2.1.36]
    3.2.1.37 xylan 1,4-beta-xylosidase
      K01198 xynB; xylan 1,4-beta-xylosidase [EC:3.2.1.37]
      K15920 XYL4; xylan 1,4-beta-xylosidase [EC:3.2.1.37]
      K22268 xylA; xylan 1,4-beta-xylosidase [EC:3.2.1.37]
    3.2.1.38 beta-D-fucosidase
    3.2.1.39 glucan endo-1,3-beta-D-glucosidase
      K01199 EGLC; glucan endo-1,3-beta-D-glucosidase [EC:3.2.1.39]
      K19891 GN1_2_3; glucan endo-1,3-beta-glucosidase 1/2/3 [EC:3.2.1.39]
      K19892 GN4; glucan endo-1,3-beta-glucosidase 4 [EC:3.2.1.39]
      K19893 GN5_6; glucan endo-1,3-beta-glucosidase 5/6 [EC:3.2.1.39]
    3.2.1.40 alpha-L-rhamnosidase
      K05989 ramA; alpha-L-rhamnosidase [EC:3.2.1.40]
    3.2.1.41 pullulanase
      K01200 pulA; pullulanase [EC:3.2.1.41]
    3.2.1.42 GDP-glucosidase
    3.2.1.43 beta-L-rhamnosidase
    3.2.1.45 glucosylceramidase
      K01201 GBA, srfJ; glucosylceramidase [EC:3.2.1.45]
      K17108 GBA2; non-lysosomal glucosylceramidase [EC:3.2.1.45]
    3.2.1.46 galactosylceramidase
      K01202 GALC; galactosylceramidase [EC:3.2.1.46]
    3.2.1.48 sucrose alpha-glucosidase
      K01203 SI; sucrase-isomaltase [EC:3.2.1.48 3.2.1.10]
    3.2.1.49 alpha-N-acetylgalactosaminidase
      K01204 NAGA; alpha-N-acetylgalactosaminidase [EC:3.2.1.49]
    3.2.1.50 alpha-N-acetylglucosaminidase
      K01205 NAGLU; alpha-N-acetylglucosaminidase [EC:3.2.1.50]
    3.2.1.51 alpha-L-fucosidase
      K01206 FUCA; alpha-L-fucosidase [EC:3.2.1.51]
      K15923 AXY8, FUC95A, afcA; alpha-L-fucosidase 2 [EC:3.2.1.51]
    3.2.1.52 beta-N-acetylhexosaminidase
      K01207 nagZ; beta-N-acetylhexosaminidase [EC:3.2.1.52]
      K12373 HEXA_B; hexosaminidase [EC:3.2.1.52]
      K14459 HEX; hexosaminidase [EC:3.2.1.52]
      K20730 FDL; beta-hexosaminidase Fdl [EC:3.2.1.52]
    3.2.1.53 beta-N-acetylgalactosaminidase
    3.2.1.54 cyclomaltodextrinase
      K01208 cd, ma, nplT; cyclomaltodextrinase / maltogenic alpha-amylase / neopullulanase [EC:3.2.1.54 3.2.1.133 3.2.1.135]
    3.2.1.55 non-reducing end alpha-L-arabinofuranosidase
      K01209 abfA; alpha-L-arabinofuranosidase [EC:3.2.1.55]
      K15921 xynD; arabinoxylan arabinofuranohydrolase [EC:3.2.1.55]
      K20844 abf1; non-reducing end alpha-L-arabinofuranosidase [EC:3.2.1.55]
    3.2.1.56 glucuronosyl-disulfoglucosamine glucuronidase
    3.2.1.57 isopullulanase
    3.2.1.58 glucan 1,3-beta-glucosidase
      K01210 E3.2.1.58; glucan 1,3-beta-glucosidase [EC:3.2.1.58]
    3.2.1.59 glucan endo-1,3-alpha-glucosidase
      K08254 E3.2.1.59; glucan endo-1,3-alpha-glucosidase [EC:3.2.1.59]
    3.2.1.60 glucan 1,4-alpha-maltotetraohydrolase
      K22253 mta; glucan 1,4-alpha-maltotetraohydrolase [EC:3.2.1.60]
    3.2.1.61 mycodextranase
    3.2.1.62 glycosylceramidase
      K01229 LCT; lactase-phlorizin hydrolase [EC:3.2.1.108 3.2.1.62]
    3.2.1.63 1,2-alpha-L-fucosidase
    3.2.1.64 2,6-beta-fructan 6-levanbiohydrolase
      K18775 lf2; levanbiose-producing levanase [EC:3.2.1.64]
    3.2.1.65 levanase
      K01212 sacC, levB; levanase [EC:3.2.1.65]
    3.2.1.67 galacturonan 1,4-alpha-galacturonidase
      K01213 E3.2.1.67; galacturan 1,4-alpha-galacturonidase [EC:3.2.1.67]
      K22933 lplD; galacturan 1,4-alpha-galacturonidase [EC:3.2.1.67]
    3.2.1.68 isoamylase
      K01214 ISA, treX; isoamylase [EC:3.2.1.68]
    3.2.1.70 glucan 1,6-alpha-glucosidase
      K01215 dexB; glucan 1,6-alpha-glucosidase [EC:3.2.1.70]
    3.2.1.71 glucan endo-1,2-beta-glucosidase
    3.2.1.72 xylan 1,3-beta-xylosidase
    3.2.1.73 licheninase
      K01216 bglS; licheninase [EC:3.2.1.73]
      K25108 E3.2.1.73; licheninase [EC:3.2.1.73]
    3.2.1.74 glucan 1,4-beta-glucosidase
    3.2.1.75 glucan endo-1,6-beta-glucosidase
      K22276 NEG1; glucan endo-1,6-beta-glucosidase [EC:3.2.1.75]
      K22277 EXGB; glucan endo-1,6-beta-glucosidase [EC:3.2.1.75]
    3.2.1.76 L-iduronidase
      K01217 IDUA; L-iduronidase [EC:3.2.1.76]
    3.2.1.77 mannan 1,2-(1,3)-alpha-mannosidase
    3.2.1.78 mannan endo-1,4-beta-mannosidase
      K01218 gmuG; mannan endo-1,4-beta-mannosidase [EC:3.2.1.78]
      K19355 MAN; mannan endo-1,4-beta-mannosidase [EC:3.2.1.78]
    3.2.1.80 fructan beta-fructosidase
      K03332 fruA; fructan beta-fructosidase [EC:3.2.1.80]
    3.2.1.81 beta-agarase
      K01219 E3.2.1.81; beta-agarase [EC:3.2.1.81]
    3.2.1.82 exo-poly-alpha-digalacturonosidase
      K18650 pehX; exo-poly-alpha-galacturonosidase [EC:3.2.1.82]
    3.2.1.83 kappa-carrageenase
      K20846 cgkA; kappa-carrageenase [EC:3.2.1.83]
    3.2.1.84 glucan 1,3-alpha-glucosidase
    3.2.1.85 6-phospho-beta-galactosidase
      K01220 lacG; 6-phospho-beta-galactosidase [EC:3.2.1.85]
    3.2.1.86 6-phospho-beta-glucosidase
      K01222 E3.2.1.86A, celF; 6-phospho-beta-glucosidase [EC:3.2.1.86]
      K01223 E3.2.1.86B, bglA; 6-phospho-beta-glucosidase [EC:3.2.1.86]
    3.2.1.87 capsular-polysaccharide endo-1,3-alpha-galactosidase
    3.2.1.88 non-reducing end beta-L-arabinopyranosidase
    3.2.1.89 arabinogalactan endo-beta-1,4-galactanase
      K01224 E3.2.1.89; arabinogalactan endo-1,4-beta-galactosidase [EC:3.2.1.89]
    3.2.1.91 cellulose 1,4-beta-cellobiosidase (non-reducing end)
      K01225 CBH1; cellulose 1,4-beta-cellobiosidase [EC:3.2.1.91]
      K19668 CBH2, cbhA; cellulose 1,4-beta-cellobiosidase [EC:3.2.1.91]
    3.2.1.92 peptidoglycan beta-N-acetylmuramidase
      K28880 namZ; peptidoglycan beta-N-acetylmuramidase [EC:3.2.1.92]
    3.2.1.93 alpha,alpha-phosphotrehalase
      K01226 treC; trehalose-6-phosphate hydrolase [EC:3.2.1.93]
    3.2.1.94 glucan 1,6-alpha-isomaltosidase
      K20847 g2d; glucan 1,6-alpha-isomaltosidase [EC:3.2.1.94]
    3.2.1.95 dextran 1,6-alpha-isomaltotriosidase
    3.2.1.96 mannosyl-glycoprotein endo-beta-N-acetylglucosaminidase
      K01227 ENGASE; mannosyl-glycoprotein endo-beta-N-acetylglucosaminidase [EC:3.2.1.96]
      K13714 atl; bifunctional autolysin [EC:3.5.1.28 3.2.1.96]
      K23989 lytD, lytB; mannosyl-glycoprotein endo-beta-N-acetylglucosaminidase [EC:3.2.1.96]
    3.2.1.97 endo-alpha-N-acetylgalactosaminidase
      K17624 engCP, engBF, endoEF; endo-alpha-N-acetylgalactosaminidase [EC:3.2.1.97]
    3.2.1.98 glucan 1,4-alpha-maltohexaosidase
    3.2.1.99 arabinan endo-1,5-alpha-L-arabinanase
      K06113 abnA; arabinan endo-1,5-alpha-L-arabinosidase [EC:3.2.1.99]
    3.2.1.100 mannan 1,4-mannobiosidase
    3.2.1.101 mannan endo-1,6-alpha-mannosidase
      K08257 E3.2.1.101; mannan endo-1,6-alpha-mannosidase [EC:3.2.1.101]
    3.2.1.102 blood-group-substance endo-1,4-beta-galactosidase
      K28928 eabC; blood-group-substance endo-1,4-beta-galactosidase [EC:3.2.1.102]
    3.2.1.103 keratan-sulfate endo-1,4-beta-galactosidase
    3.2.1.104 steryl-beta-glucosidase
    3.2.1.105 3alpha(S)-strictosidine beta-glucosidase
      K12693 SGR1; strictosidine beta-D-glucosidase [EC:3.2.1.105]
    3.2.1.106 mannosyl-oligosaccharide glucosidase
      K01228 MOGS; mannosyl-oligosaccharide glucosidase [EC:3.2.1.106]
    3.2.1.107 protein-glucosylgalactosylhydroxylysine glucosidase
      K22078 PGGHG, ATHL1; protein-glucosylgalactosylhydroxylysine glucosidase [EC:3.2.1.107]
    3.2.1.108 lactase
      K01229 LCT; lactase-phlorizin hydrolase [EC:3.2.1.108 3.2.1.62]
    3.2.1.109 endogalactosaminidase
    3.2.1.111 1,3-alpha-L-fucosidase
    3.2.1.112 2-deoxyglucosidase
    3.2.1.113 mannosyl-oligosaccharide 1,2-alpha-mannosidase
      K01230 MAN1A_C, MNS1_2; mannosyl-oligosaccharide alpha-1,2-mannosidase [EC:3.2.1.113]
    3.2.1.114 mannosyl-oligosaccharide 1,3-1,6-alpha-mannosidase
      K01231 MAN2; alpha-mannosidase II [EC:3.2.1.114]
    3.2.1.115 branched-dextran exo-1,2-alpha-glucosidase
    3.2.1.116 glucan 1,4-alpha-maltotriohydrolase
    3.2.1.117 amygdalin beta-glucosidase
      K13031 AH; amygdalin beta-glucosidase [EC:3.2.1.117]
    3.2.1.118 prunasin beta-glucosidase
      K13032 PH; prunasin beta-glucosidase [EC:3.2.1.118]
    3.2.1.119 vicianin beta-glucosidase
      K22279 VH; vicianin beta-glucosidase [EC:3.2.1.119]
    3.2.1.120 oligoxyloglucan beta-glycosidase
    3.2.1.121 polymannuronate hydrolase
    3.2.1.122 maltose-6'-phosphate glucosidase
      K01232 glvA; maltose-6'-phosphate glucosidase [EC:3.2.1.122]
    3.2.1.123 endoglycosylceramidase
      K05991 E3.2.1.123; endoglycosylceramidase [EC:3.2.1.123]
    3.2.1.124 3-deoxy-2-octulosonidase
    3.2.1.125 raucaffricine beta-glucosidase
      K12695 RG; raucaffricine beta-D-glucosidase / vomilenine glucosyltransferase [EC:3.2.1.125 2.4.1.219]
    3.2.1.126 coniferin beta-glucosidase
      K28924 E3.2.1.126; coniferin beta-glucosidase [EC:3.2.1.126]
    3.2.1.127 1,6-alpha-L-fucosidase
    3.2.1.128 glycyrrhizin hydrolase
    3.2.1.129 endo-alpha-sialidase
      K28677 E3.2.1.129; endo-alpha-sialidase [EC:3.2.1.129]
    3.2.1.130 glycoprotein endo-alpha-1,2-mannosidase
      K15538 MANEA; glycoprotein endo-alpha-1,2-mannosidase [EC:3.2.1.130]
      K21132 K21132; alpha-mannan endo-1,2-alpha-mannanase / glycoprotein endo-alpha-1,2-mannosidase [EC:3.2.1.198 3.2.1.130]
    3.2.1.131 xylan alpha-1,2-glucuronosidase
    3.2.1.132 chitosanase
      K01233 csn; chitosanase [EC:3.2.1.132]
    3.2.1.133 glucan 1,4-alpha-maltohydrolase
      K01208 cd, ma, nplT; cyclomaltodextrinase / maltogenic alpha-amylase / neopullulanase [EC:3.2.1.54 3.2.1.133 3.2.1.135]
      K05992 amyM; maltogenic alpha-amylase [EC:3.2.1.133]
    3.2.1.135 neopullulanase
      K01208 cd, ma, nplT; cyclomaltodextrinase / maltogenic alpha-amylase / neopullulanase [EC:3.2.1.54 3.2.1.133 3.2.1.135]
      K21575 susA; neopullulanase [EC:3.2.1.135]
    3.2.1.136 glucuronoarabinoxylan endo-1,4-beta-xylanase
      K15924 xynC; glucuronoarabinoxylan endo-1,4-beta-xylanase [EC:3.2.1.136]
    3.2.1.137 mannan exo-1,2-1,6-alpha-mannosidase
    3.2.1.139 alpha-glucuronidase
      K01235 aguA; alpha-glucuronidase [EC:3.2.1.139]
    3.2.1.140 lacto-N-biosidase
      K27982 E3.2.1.140; lacto-N-biosidase [EC:3.2.1.140]
    3.2.1.141 4-alpha-D-{(1->4)-alpha-D-glucano}trehalose trehalohydrolase
      K01236 treZ, glgZ; maltooligosyltrehalose trehalohydrolase [EC:3.2.1.141]
    3.2.1.142 limit dextrinase
      K28929 LDA; limit dextrinase [EC:3.2.1.142]
    3.2.1.143 poly(ADP-ribose) glycohydrolase
      K07759 PARG; poly(ADP-ribose) glycohydrolase [EC:3.2.1.143]
      K11687 ADPRHL2; poly(ADP-ribose) glycohydrolase ARH3 [EC:3.2.1.143]
    3.2.1.144 3-deoxyoctulosonase
      K23082 kdoH1; 3-deoxy-D-manno-octulosonic acid-hydrolase [EC:3.2.1.144]
    3.2.1.145 galactan 1,3-beta-galactosidase
    3.2.1.146 beta-galactofuranosidase
    3.2.1.147 thioglucosidase
      K01237 E3.2.1.147; myrosinase [EC:3.2.1.147]
    3.2.1.149 beta-primeverosidase
    3.2.1.150 oligoxyloglucan reducing-end-specific cellobiohydrolase
      K18651 XGCA; oligoxyloglucan reducing-end-specific cellobiohydrolase [EC:3.2.1.150]
    3.2.1.151 xyloglucan-specific endo-beta-1,4-glucanase
      K18576 XEG; xyloglucan-specific endo-beta-1,4-glucanase [EC:3.2.1.151]
    3.2.1.152 mannosylglycoprotein endo-beta-mannosidase
      K18577 EBM; mannosylglycoprotein endo-beta-mannosidase [EC:3.2.1.152]
    3.2.1.153 fructan beta-(2,1)-fructosidase
      K20848 1-FEH; fructan beta-(2,1)-fructosidase [EC:3.2.1.153]
    3.2.1.154 fructan beta-(2,6)-fructosidase
      K20849 6-FEH; fructan beta-(2,6)-fructosidase [EC:3.2.1.154]
    3.2.1.155 xyloglucan-specific endo-processive beta-1,4-glucanase
      K18578 CEL74A; xyloglucan-specific exo-beta-1,4-glucanase [EC:3.2.1.155]
    3.2.1.156 oligosaccharide reducing-end xylanase
      K15531 rexA; oligosaccharide reducing-end xylanase [EC:3.2.1.156]
    3.2.1.157 iota-carrageenase
      K20850 cgiA; iota-carrageenase [EC:3.2.1.157]
    3.2.1.158 alpha-agarase
      K20851 agaA; alpha-agarase [EC:3.2.1.158]
    3.2.1.159 alpha-neoagaro-oligosaccharide hydrolase
    3.2.1.161 beta-apiosyl-beta-glucosidase
      K20852 E3.2.1.161; beta-apiosyl-beta-glucosidase [EC:3.2.1.161]
    3.2.1.162 lambda-carrageenase
      K20853 cglA; lambda-carrageenase [EC:3.2.1.162]
    3.2.1.163 1,6-alpha-D-mannosidase
    3.2.1.164 galactan endo-1,6-beta-galactosidase
      K18579 6GAL; galactan endo-1,6-beta-galactosidase [EC:3.2.1.164]
    3.2.1.165 exo-1,4-beta-D-glucosaminidase
      K15855 csxA; exo-1,4-beta-D-glucosaminidase [EC:3.2.1.165]
    3.2.1.166 heparanase
      K07964 HPSE; heparanase [EC:3.2.1.166]
    3.2.1.167 baicalin-beta-D-glucuronidase
      K20833 SGUS; baicalin-beta-D-glucuronidase [EC:3.2.1.167]
    3.2.1.168 hesperidin 6-O-alpha-L-rhamnosyl-beta-D-glucosidase
    3.2.1.169 protein O-GlcNAcase
      K15719 NCOAT, MGEA5; protein O-GlcNAcase / histone acetyltransferase [EC:3.2.1.169 2.3.1.48]
    3.2.1.170 mannosylglycerate hydrolase
      K25649 mgh; mannosylglycerate hydrolase [EC:3.2.1.170]
    3.2.1.171 rhamnogalacturonan hydrolase
      K18580 RHGA; rhamnogalacturonan hydrolase [EC:3.2.1.171]
    3.2.1.172 unsaturated rhamnogalacturonyl hydrolase
      K15532 yteR, yesR; unsaturated rhamnogalacturonyl hydrolase [EC:3.2.1.172]
    3.2.1.173 rhamnogalacturonan galacturonohydrolase
    3.2.1.174 rhamnogalacturonan rhamnohydrolase
    3.2.1.175 beta-D-glucopyranosyl abscisate beta-glucosidase
      K15748 BG1; beta-D-glucopyranosyl abscisate beta-glucosidase [EC:3.2.1.175]
    3.2.1.176 cellulose 1,4-beta-cellobiosidase (reducing end)
      K20829 celS; cellulose 1,4-beta-cellobiosidase [EC:3.2.1.176]
    3.2.1.177 alpha-D-xyloside xylohydrolase
      K01811 xylS, yicI; alpha-D-xyloside xylohydrolase [EC:3.2.1.177]
      K15925 XYL1; alpha-D-xyloside xylohydrolase [EC:3.2.1.177]
    3.2.1.178 beta-porphyranase
      K20830 por; beta-porphyranase [EC:3.2.1.178]
    3.2.1.179 gellan tetrasaccharide unsaturated glucuronosyl hydrolase
      K20831 ugl; gellan tetrasaccharide unsaturated glucuronyl hydrolase [EC:3.2.1.179]
    3.2.1.180 unsaturated chondroitin disaccharide hydrolase
      K18581 ugl; unsaturated chondroitin disaccharide hydrolase [EC:3.2.1.180]
    3.2.1.181 galactan endo-beta-1,3-galactanase
      K20832 EN3GAL; galactan endo-beta-1,3-galactanase [EC:3.2.1.181]
    3.2.1.182 4-hydroxy-7-methoxy-3-oxo-3,4-dihydro-2H-1,4-benzoxazin-2-yl glucoside beta-D-glucosidase
    3.2.1.183 UDP-N-acetylglucosamine 2-epimerase (hydrolysing)
      K08068 siaA, neuC1; UDP-N-acetylglucosamine 2-epimerase (hydrolysing) [EC:3.2.1.183]
      K12409 GNE; bifunctional UDP-N-acetylglucosamine 2-epimerase / N-acetylmannosamine kinase [EC:3.2.1.183 2.7.1.60]
      K24257 neuC, nnaA; UDP-N-acetylglucosamine 2-epimerase (hydrolysing) [EC:3.2.1.183]
    3.2.1.184 UDP-N,N'-diacetylbacillosamine 2-epimerase (hydrolysing)
      K18429 legG, neuC2; GDP/UDP-N,N'-diacetylbacillosamine 2-epimerase (hydrolysing) [EC:3.2.1.184]
    3.2.1.185 non-reducing end beta-L-arabinofuranosidase
      K18205 hypBA1; non-reducing end beta-L-arabinofuranosidase [EC:3.2.1.185]
    3.2.1.186 protodioscin 26-O-beta-D-glucosidase
      K20834 F26G; protodioscin 26-O-beta-D-glucosidase [EC:3.2.1.186]
    3.2.1.187 (Ara-f)3-Hyp beta-L-arabinobiosidase
      K18206 hypBA2; beta-L-arabinobiosidase [EC:3.2.1.187]
    3.2.1.188 avenacosidase
      K20835 P60; avenacosidase [EC:3.2.1.188]
    3.2.1.189 dioscin glycosidase (diosgenin-forming)
    3.2.1.190 dioscin glycosidase (3-O-beta-D-Glc-diosgenin-forming)
    3.2.1.191 ginsenosidase type III
      K20836 bgpA; ginsenosidase type III [EC:3.2.1.191]
    3.2.1.192 ginsenoside Rb1 beta-glucosidase
    3.2.1.193 ginsenosidase type I
    3.2.1.194 ginsenosidase type IV
    3.2.1.195 20-O-multi-glycoside ginsenosidase
    3.2.1.196 limit dextrin alpha-1,6-maltotetraose-hydrolase
      K02438 glgX; glycogen debranching enzyme [EC:3.2.1.196]
    3.2.1.197 beta-1,2-mannosidase
      K21065 E3.2.1.197; beta-1,2-mannosidase [EC:3.2.1.197]
    3.2.1.198 alpha-mannan endo-1,2-alpha-mannanase
      K21132 K21132; alpha-mannan endo-1,2-alpha-mannanase / glycoprotein endo-alpha-1,2-mannosidase [EC:3.2.1.198 3.2.1.130]
    3.2.1.199 sulfoquinovosidase
      K15922 yihQ; sulfoquinovosidase [EC:3.2.1.199]
    3.2.1.200 exo-chitinase (non-reducing end)
    3.2.1.201 exo-chitinase (reducing end)
    3.2.1.202 endo-chitodextrinase
      K21606 endo_I; endo-chitodextinase [EC:3.2.1.202]
    3.2.1.203 carboxymethylcellulase
    3.2.1.204 1,3-alpha-isomaltosidase
      K22307 E3.2.1.204; 1,3-alpha-isomaltosidase [EC:3.2.1.204]
    3.2.1.205 isomaltose glucohydrolase
      K22308 E3.2.1.205; isomaltose glucohydrolase [EC:3.2.1.205]
    3.2.1.206 oleuropein beta-glucosidase
      K22425 OEGLU; oleuropein beta-glucosidase [EC:3.2.1.206]
    3.2.1.207 mannosyl-oligosaccharide alpha-1,3-glucosidase
      K05546 GANAB; mannosyl-oligosaccharide alpha-1,3-glucosidase [EC:3.2.1.207]
    3.2.1.208 glucosylglycerate hydrolase
      K23086 ggH; glucosylglycerate hydrolase [EC:3.2.1.208]
    3.2.1.209 endoplasmic reticulum Man9GlcNAc2 1,2-alpha-mannosidase
      K23741 MAN1B, MNS3; endoplasmic reticulum Man9GlcNAc2 1,2-alpha-mannosidase [EC:3.2.1.209]
    3.2.1.210 endoplasmic reticulum Man8GlcNAc2 1,2-alpha-mannosidase
      K23979 MNL1; endoplasmic reticulum Man8GlcNAc2 1,2-alpha-mannosidase [EC:3.2.1.210]
    3.2.1.211 endo-(1->3)-fucoidanase
    3.2.1.212 endo-(1->4)-fucoidanase
    3.2.1.213 galactan exo-1,6-beta-galactobiohydrolase (non-reducing end)
      K24100 E3.2.1.213; galactan exo-1,6-beta-galactobiohydrolase (non-reducing end) [EC:3.2.1.213]
    3.2.1.214 exo beta-1,2-glucooligosaccharide sophorohydrolase (non-reducing end)
      K24289 E3.2.1.214; exo beta-1,2-glucooligosaccharide sophorohydrolase (non-reducing end) [EC:3.2.1.214]
    3.2.1.215 arabinogalactan L-arabinofuranosyl-alpha-(1,3)-D-galactopyranoside arabinofuranosidase
      K25603 E3.2.1.215; 3-O-alpha-D-galactosyl-alpha-L-arabinofuranosidase [EC:3.2.1.215]
    3.2.1.216 kojibiose hydrolase
      K25766 E3.2.1.216; kojibiose hydrolase [EC:3.2.1.216]
    3.2.1.217 exo-acting protein-alpha-N-acetylgalactosaminidase
      K25767 nag31; exo-acting protein-alpha-N-acetylgalactosaminidase [EC:3.2.1.217]
    3.2.1.218 alpha-3'-ketoglucosidase
      K26288 E3.2.1.218; alpha-3'-ketoglucosidase [EC:3.2.1.218]
    3.2.1.219 palatinase
      K26289 palQ; palatinase [EC:3.2.1.219]
    3.2.1.220 ipecoside beta-D-glucosidase
      K22092 GLU1; ipecoside beta-D-glucosidase [EC:3.2.1.220]
    3.2.1.221 MMP endo-(1,4)-3-O-methyl-alpha-D-mannosidase
      K27194 mmpH; MMP endo-(1,4)-3-O-methyl-alpha-D-mannosidase [EC:3.2.1.221]
    3.2.1.222 funoran endo-beta-hydrolase
      K27195 E3.2.1.222; funoran endo-beta-hydrolase [EC:3.2.1.222]
    3.2.1.223 arabinogalactan exo alpha-(1,3)-beta-L-arabinopyranosyl-(1->3)-L-arabinofuranosidase (non-reducing end)
      K28752 E3.2.1.223; 3-O-beta-L-arabinopyranosyl-alpha-L-arabinofuranosidase [EC:3.2.1.223]
    3.2.1.224 D-arabinan exo beta-(1,2)-arabinofuranosidase (non-reducing end)
      K27493 exoMA2; D-arabinan exo beta-(1,2)-arabinofuranosidase (non-reducing end) [EC:3.2.1.224]
    3.2.1.225 D-arabinan exo alpha-(1,3)/(1,5)-arabinofuranosidase (non-reducing end)
      K27494 exoMA1; D-arabinan exo alpha-(1,3)/(1,5)-arabinofuranosidase (non-reducing end) [EC:3.2.1.225]
    3.2.1.226 D-arabinan endo alpha-(1,5)-arabinofuranosidase
      K27495 endoMA; D-arabinan endo alpha-(1,5)-arabinofuranosidase [EC:3.2.1.226]
    3.2.1.227 N-acetyllactosaminidase
      K27981 E3.2.1.227; N-acetyllactosaminidase [EC:3.2.1.227]
    3.2.1.228 funoran endo-alpha-hydrolase
      K27983 E3.2.1.228; funoran endo-alpha-hydrolase [EC:3.2.1.228]
    3.2.1.229 chitinosanase
    3.2.1.230 galactoligosaccharide 1,2-beta-galactosidase
      K28722 E3.2.1.230; galactoligosaccharide 1,2-beta-galactosidase [EC:3.2.1.230]
    3.2.1.231 exo-chitodextrinase (reducing end)
      K29107 CHA1; exo-chitodextrinase (reducing end) [EC:3.2.1.231]
  3.2.2 Hydrolysing N-glycosyl compounds
    3.2.2.1 purine nucleosidase
      K01239 E3.2.2.1; purine nucleosidase [EC:3.2.2.1]
    3.2.2.2 inosine nucleosidase
      K25589 inuH; inosine/uridine nucleosidase [EC:3.2.2.2 3.2.2.3]
    3.2.2.3 uridine nucleosidase
      K01240 URH1; uridine nucleosidase [EC:3.2.2.3]
      K25589 inuH; inosine/uridine nucleosidase [EC:3.2.2.2 3.2.2.3]
    3.2.2.4 AMP nucleosidase
      K01241 amn; AMP nucleosidase [EC:3.2.2.4]
    3.2.2.5 NAD+ glycohydrolase
      K18153 nga; NAD+ glycohydrolase [EC:3.2.2.5]
      K19980 ART2, RT6; ADP-ribosyltransferase 2 / NAD+ glycohydrolase [EC:2.4.2.31 3.2.2.5]
      K28299 tse6; NAD(P)(+) glycohydrolase toxin Tse6 [EC:3.2.2.5]
    3.2.2.6 ADP-ribosyl cyclase/cyclic ADP-ribose hydrolase
      K01242 CD38; ADP-ribosyl cyclase 1 [EC:3.2.2.6 2.4.99.20]
      K18152 BST1, CD157; ADP-ribosyl cyclase 2 [EC:3.2.2.6 2.4.99.20]
      K27536 SARM1, SAMD2; NAD(+) hydrolase SARM1 [EC:3.2.2.6]
    3.2.2.7 adenosine nucleosidase
    3.2.2.8 ribosylpyrimidine nucleosidase
      K10213 rihB; ribosylpyrimidine nucleosidase [EC:3.2.2.8]
    3.2.2.9 adenosylhomocysteine nucleosidase
      K01243 mtnN, mtn, pfs; adenosylhomocysteine nucleosidase [EC:3.2.2.9]
      K18284 K18284; adenosylhomocysteine/aminodeoxyfutalosine nucleosidase [EC:3.2.2.9 3.2.2.30]
    3.2.2.10 pyrimidine-5'-nucleotide nucleosidase
      K06966 ppnN; pyrimidine/purine-5'-nucleotide nucleosidase [EC:3.2.2.10 3.2.2.-]
    3.2.2.11 beta-aspartyl-N-acetylglucosaminidase
    3.2.2.12 inosinate nucleosidase
    3.2.2.13 1-methyladenosine nucleosidase
    3.2.2.14 NMN nucleosidase
    3.2.2.15 DNA-deoxyinosine glycosylase
    3.2.2.16 methylthioadenosine nucleosidase
      K01244 MTN; 5'-methylthioadenosine nucleosidase [EC:3.2.2.16]
    3.2.2.17 deoxyribodipyrimidine endonucleosidase
      K21522 denV; Straboviridae endonuclease V [EC:3.2.2.17]
    3.2.2.19 [protein ADP-ribosylarginine] hydrolase
      K01245 ADPRH; ADP-ribosylarginine hydrolase [EC:3.2.2.19]
      K01249 E3.2.2.19; [protein ADP-ribosylarginine] hydrolase [EC:3.2.2.19]
    3.2.2.20 DNA-3-methyladenine glycosylase I
      K01246 tag; DNA-3-methyladenine glycosylase I [EC:3.2.2.20]
    3.2.2.21 DNA-3-methyladenine glycosylase II
      K01247 alkA; DNA-3-methyladenine glycosylase II [EC:3.2.2.21]
      K03652 MPG; DNA-3-methyladenine glycosylase [EC:3.2.2.21]
      K13529 ada-alkA; AraC family transcriptional regulator, regulatory protein of adaptative response / DNA-3-methyladenine glycosylase II [EC:3.2.2.21]
    3.2.2.22 rRNA N-glycosylase
    3.2.2.23 DNA-formamidopyrimidine glycosylase
      K10563 mutM, fpg; formamidopyrimidine-DNA glycosylase [EC:3.2.2.23 4.2.99.18]
    3.2.2.24 ADP-ribosyl-[dinitrogen reductase] hydrolase
      K05521 draG; ADP-ribosyl-[dinitrogen reductase] hydrolase [EC:3.2.2.24]
    3.2.2.25 N-methyl nucleosidase
    3.2.2.26 futalosine hydrolase
      K11783 mqnB; futalosine hydrolase [EC:3.2.2.26]
    3.2.2.27 uracil-DNA glycosylase
      K03648 UNG, UDG; uracil-DNA glycosylase [EC:3.2.2.27]
      K21929 udg; uracil-DNA glycosylase [EC:3.2.2.27]
      K25266 UNG; Poxviridae uracil-DNA glycosylase [EC:3.2.2.27]
      K26513 UL2; Simplexvirus uracil-DNA glycosylase [EC:3.2.2.27]
    3.2.2.28 double-stranded uracil-DNA glycosylase
      K03649 mug; double-stranded uracil-DNA glycosylase [EC:3.2.2.28]
    3.2.2.29 thymine-DNA glycosylase
      K20813 TDG; thymine-DNA glycosylase [EC:3.2.2.29]
    3.2.2.30 aminodeoxyfutalosine nucleosidase
      K18284 K18284; adenosylhomocysteine/aminodeoxyfutalosine nucleosidase [EC:3.2.2.9 3.2.2.30]
    3.2.2.31 adenine glycosylase
      K03575 mutY; A/G-specific adenine glycosylase [EC:3.2.2.31]
3.3 Acting on ether bonds
  3.3.2 Ether hydrolases
    3.3.2.1 isochorismatase
      K01252 entB, dhbB, vibB, mxcF; bifunctional isochorismate lyase / aryl carrier protein [EC:3.3.2.1 6.3.2.14]
    3.3.2.2 lysoplasmalogenase
      K18575 TMEM86; alkenylglycerophosphocholine hydrolase [EC:3.3.2.2]
    3.3.2.4 trans-epoxysuccinate hydrolase
    3.3.2.6 leukotriene-A4 hydrolase
      K01254 LTA4H; leukotriene-A4 hydrolase [EC:3.3.2.6]
    3.3.2.7 hepoxilin-epoxide hydrolase
    3.3.2.8 limonene-1,2-epoxide hydrolase
      K10533 E3.3.2.8; limonene-1,2-epoxide hydrolase [EC:3.3.2.8]
    3.3.2.9 microsomal epoxide hydrolase
      K01253 EPHX1; microsomal epoxide hydrolase [EC:3.3.2.9]
    3.3.2.10 soluble epoxide hydrolase
      K08726 EPHX2; soluble epoxide hydrolase / lipid-phosphate phosphatase [EC:3.3.2.10 3.1.3.76]
      K22368 EPHX3; epoxide hydrolase 3 [EC:3.3.2.10]
    3.3.2.11 cholesterol-5,6-oxide hydrolase
    3.3.2.12 oxepin-CoA hydrolase
      K02618 paaZ; oxepin-CoA hydrolase / 3-oxo-5,6-dehydrosuberyl-CoA semialdehyde dehydrogenase [EC:3.3.2.12 1.2.1.91]
    3.3.2.13 chorismatase
      K18239 fkbO, rapK; chorismatase [EC:3.3.2.13]
    3.3.2.14 2,4-dinitroanisole O-demethylase
      K20837 dnhA_B; 2,4-dinitroanisole O-demethylase [EC:3.3.2.14]
    3.3.2.15 trans-2,3-dihydro-3-hydroxyanthranilic acid synthase
      K20261 phzD; trans-2,3-dihydro-3-hydroxyanthranilic acid synthase [EC:3.3.2.15]
3.4 Acting on peptide bonds (peptidases)
  3.4.11 Aminopeptidases
    3.4.11.1 leucyl aminopeptidase
      K01255 CARP, pepA; leucyl aminopeptidase [EC:3.4.11.1]
      K11142 LAP3; cytosol aminopeptidase [EC:3.4.11.1 3.4.11.5]
      K28939 lap, lpqL; leucyl aminopeptidase [EC:3.4.11.1]
    3.4.11.2 membrane alanyl aminopeptidase
      K01256 pepN; aminopeptidase N [EC:3.4.11.2]
      K11140 ANPEP, CD13; aminopeptidase N [EC:3.4.11.2]
    3.4.11.3 cystinyl aminopeptidase
      K01257 LNPEP; cystinyl aminopeptidase [EC:3.4.11.3]
    3.4.11.4 tripeptide aminopeptidase
      K01258 pepT; tripeptide aminopeptidase [EC:3.4.11.4]
    3.4.11.5 prolyl aminopeptidase
      K01259 pip; proline iminopeptidase [EC:3.4.11.5]
      K11142 LAP3; cytosol aminopeptidase [EC:3.4.11.1 3.4.11.5]
    3.4.11.6 aminopeptidase B
      K01260 RNPEP; aminopeptidase B [EC:3.4.11.6]
      K19701 ywaD; aminopeptidase YwaD [EC:3.4.11.6 3.4.11.10]
    3.4.11.7 glutamyl aminopeptidase
      K01261 pepA; glutamyl aminopeptidase [EC:3.4.11.7]
      K11141 ENPEP, CD249; glutamyl aminopeptidase [EC:3.4.11.7]
    3.4.11.9 Xaa-Pro aminopeptidase
      K01262 pepP; Xaa-Pro aminopeptidase [EC:3.4.11.9]
      K14208 XPNPEP2; Xaa-Pro aminopeptidase 2 [EC:3.4.11.9]
    3.4.11.10 bacterial leucyl aminopeptidase
      K05994 E3.4.11.10; bacterial leucyl aminopeptidase [EC:3.4.11.10]
      K19701 ywaD; aminopeptidase YwaD [EC:3.4.11.6 3.4.11.10]
    3.4.11.13 clostridial aminopeptidase
    3.4.11.14 cytosol alanyl aminopeptidase
      K08776 NPEPPS; puromycin-sensitive aminopeptidase [EC:3.4.11.14]
    3.4.11.15 aminopeptidase Y
      K01264 APE3; aminopeptidase Y [EC:3.4.11.15]
    3.4.11.16 Xaa-Trp aminopeptidase
    3.4.11.17 tryptophanyl aminopeptidase
    3.4.11.18 methionyl aminopeptidase
      K01265 map; methionyl aminopeptidase [EC:3.4.11.18]
    3.4.11.19 D-stereospecific aminopeptidase
      K01266 dmpA, dap; D-aminopeptidase [EC:3.4.11.19]
    3.4.11.20 aminopeptidase Ey
    3.4.11.21 aspartyl aminopeptidase
      K01267 DNPEP; aspartyl aminopeptidase [EC:3.4.11.21]
    3.4.11.22 aminopeptidase I
      K01268 LAP4; aminopeptidase I [EC:3.4.11.22]
    3.4.11.23 PepB aminopeptidase
      K07751 pepB; PepB aminopeptidase [EC:3.4.11.23]
    3.4.11.24 aminopeptidase S
      K19702 E3.4.11.24; aminopeptidase S [EC:3.4.11.24]
    3.4.11.25 beta-peptidyl aminopeptidase
      K20750 bapA; beta-peptidyl aminopeptidase [EC:3.4.11.25]
    3.4.11.26 intermediate cleaving peptidase 55
      K18573 ICP55; intermediate cleaving peptidase 55 [EC:3.4.11.26]
    3.4.11.27 archaeal arginyl aminopeptidase
      K26818 pfpI; archaeal arginyl aminopeptidase [EC:3.4.11.27]
  3.4.13 Dipeptidases
    3.4.13.4 Xaa-Arg dipeptidase
      K26141 PM20D2; Xaa-Arg dipeptidase [EC:3.4.13.4]
    3.4.13.5 Xaa-methyl-His dipeptidase
    3.4.13.7 Glu-Glu dipeptidase
    3.4.13.9 Xaa-Pro dipeptidase
      K01271 pepQ; Xaa-Pro dipeptidase [EC:3.4.13.9]
      K14213 PEPD; Xaa-Pro dipeptidase [EC:3.4.13.9]
      K28940 pepQ; Xaa-Pro dipeptidase [EC:3.4.13.9]
    3.4.13.12 Met-Xaa dipeptidase
    3.4.13.17 non-stereospecific dipeptidase
    3.4.13.18 cytosol nonspecific dipeptidase
      K08660 CNDP2; cytosolic nonspecific dipeptidase [EC:3.4.13.18]
    3.4.13.19 membrane dipeptidase
      K01273 DPEP; membrane dipeptidase [EC:3.4.13.19]
    3.4.13.20 beta-Ala-His dipeptidase
      K05604 CNDP1; beta-Ala-His dipeptidase [EC:3.4.13.20]
    3.4.13.21 dipeptidase E
      K05995 pepE; dipeptidase E [EC:3.4.13.21]
    3.4.13.22 D-Ala-D-Ala dipeptidase
      K08641 vanX; zinc D-Ala-D-Ala dipeptidase [EC:3.4.13.22]
      K18866 vanXY; zinc D-Ala-D-Ala dipeptidase/carboxypeptidase [EC:3.4.13.22 3.4.17.14]
    3.4.13.23 cysteinylglycine-S-conjugate dipeptidase
      K23980 tpdA; cysteinylglycine-S-conjugate dipeptidase [EC:3.4.13.23]
  3.4.14 Dipeptidyl-peptidases and tripeptidyl-peptidases
    3.4.14.1 dipeptidyl-peptidase I
      K01275 CTSC; cathepsin C [EC:3.4.14.1]
    3.4.14.2 dipeptidyl-peptidase II
      K01276 DPP7; dipeptidyl-peptidase II [EC:3.4.14.2]
    3.4.14.4 dipeptidyl-peptidase III
      K01277 DPP3; dipeptidyl-peptidase III [EC:3.4.14.4]
    3.4.14.5 dipeptidyl-peptidase IV
      K01278 DPP4, CD26; dipeptidyl-peptidase 4 [EC:3.4.14.5]
      K08655 DPP8; dipeptidyl-peptidase 8 [EC:3.4.14.5]
      K08656 DPP9; dipeptidyl-peptidase 9 [EC:3.4.14.5]
    3.4.14.6 dipeptidyl-dipeptidase
    3.4.14.9 tripeptidyl-peptidase I
      K01279 TPP1, CLN2; tripeptidyl-peptidase I [EC:3.4.14.9]
    3.4.14.10 tripeptidyl-peptidase II
      K01280 TPP2; tripeptidyl-peptidase II [EC:3.4.14.10]
    3.4.14.11 Xaa-Pro dipeptidyl-peptidase
      K01281 pepX; X-Pro dipeptidyl-peptidase [EC:3.4.14.11]
    3.4.14.12 Xaa-Xaa-Pro tripeptidyl-peptidase
      K18574 ptpA; Xaa-Xaa-Pro tripeptidyl-peptidase [EC:3.4.14.12]
    3.4.14.13 gamma-D-glutamyl-L-lysine dipeptidyl-peptidase
      K20742 ykfC; gamma-D-glutamyl-L-lysine dipeptidyl-peptidase [EC:3.4.14.13]
    3.4.14.14 [mycofactocin precursor peptide] peptidase
      K24697 mftE; mycofactocin precursor peptide peptidase [EC:3.4.14.14]
  3.4.15 Peptidyl-dipeptidases
    3.4.15.1 peptidyl-dipeptidase A
      K01283 ACE, CD143; peptidyl-dipeptidase A [EC:3.4.15.1]
    3.4.15.4 peptidyl-dipeptidase B
    3.4.15.5 peptidyl-dipeptidase Dcp
      K01284 dcp; peptidyl-dipeptidase Dcp [EC:3.4.15.5]
    3.4.15.6 cyanophycinase
      K13282 cphB; cyanophycinase [EC:3.4.15.6]
  3.4.16 Serine-type carboxypeptidases
    3.4.16.2 lysosomal Pro-Xaa carboxypeptidase
      K01285 PRCP; lysosomal Pro-X carboxypeptidase [EC:3.4.16.2]
    3.4.16.4 serine-type D-Ala-D-Ala carboxypeptidase
      K01286 E3.4.16.4; D-alanyl-D-alanine carboxypeptidase [EC:3.4.16.4]
      K02545 mecA; penicillin-binding protein 2 prime [EC:3.4.16.4]
      K03587 ftsI; cell division protein FtsI (penicillin-binding protein 3) [EC:3.4.16.4]
